Antiviral strategies targeting host factors and mechanisms obliging +ssRNA viral pathogens
Antiviral strategies targeting host factors and mechanisms obliging +ssRNA viral pathogens. Supreeti Mahajan, et al. Bioorg Med Chem. 2021 Sep 15;46:116356-116356. PMC8349405, F2

Host cell glycolytic pathway hijacked by viruses: The process starts with the intake of glucose into the cell, metabolism to G-6-P (glucose-6-phosphate) and then to pyruvate. Pyruvate is converted into lactate via glycolysis, which is then secreted out of the cell or Acetyl CoA (AcCoA) which is taken up by TCA cycle. Different viruses confiscating the glycolysis steps are shown in green. (For interpretation of the references to colour in this figure legend, the reader is referred to the web version of this article.)
